# (Gal)3 (GlcNAc)6 (Man)3
KEGG glycan G01415

Properties:
* Mass: 2210
* Composition: (Gal)3 (GlcNAc)6 (Man)3
